Protein–protein interaction networks of the sirtuin canonical pathway affected by AgNPs/CDDP exposure in HepG2 and THLE2 cells
Elucidating the cellular response of silver nanoparticles as a potential combinatorial agent for cisplatin chemotherapy. Renata Rank Miranda, et al. J Nanobiotechnology. 2020;18:164. PMC7654574, F9

Protein–protein interaction networks of the sirtuin canonical pathway affected by AgNPs/CDDP exposure in HepG2 and THLE2 cells. We built functional interaction networks of deregulated proteins of each pathway with the STRING algorithm. Lines represent interactions and only interactions with medium confidence (score ≥ 0.4) are shown. We used the Markov cluster algorithm (MCL) to identify clusters of tightly connected proteins within the network. Upregulated proteins in HepG2 cells are light red, whereas downregulated proteins are light blue. For THLE2 cells, a dark red halo around a protein indicates that the protein is upregulated, whereas a dark blue halo indicates that the protein is downregulated

Text mining of the figure suggests these Homo sapiens genes: ADAM10, NDUFS2, GABPA, NFKB1, APP, MTOR, AKT1, NDUFV2, G6PD, BAX, ABCA1, NDUFB7, SIRT1, SIRT2, RELA, SOD2, CYC1, IDH2, SDHB, NDUFS3, SIRT3, TIMM10, APEX1, NDUFB3, NAMPT, VDAC2, SIRT7, TIMM23, XPC, VDAC1, TIMM13, PPID
